A tailoring enzyme of natural product biosynthesis.

Organism: Nocardia argentinensis
Cluster: nargenicin A1, nargenicin A1 (MIBiG BGC0002024)
Cofactors: Heme, Fe

Reaction 1: hydroxylation, oxidation. Hydroxylation at c-2
  CC[C@H]1OC(=O)CCC2C=CC3C[C@H](O)[C@H](C)[C@H](O)C3C2/C(C)=C/[C@H]1C => CC[C@H]1OC(=O)[C@@H](O)CC2C=CC3C[C@H](O)[C@H](C)[C@H](O)C3C2C(C)=C[C@H]1C [intermediate]
  reaction SMARTS: [#6:1]-[#6:2]\[#6@@:3]1-[#6@:25](\[#6:26])-[#6:24]=[#6:22](-[#6:23])-[#6:21]2-[#6:9](-[#6:10]=[#6:11]-[#6:12]3-[#6:20]-2-[#6@@:18](/[#8:19])-[#6@@:16](/[#6:17])-[#6@@:14](/[#8:15])-[#6:13]-3)-[#6:8]-[#6:7]-[#6:5](=[#8:6])-[#8:4]-1>>[#6:1]-[#6:2]\[#6@@:3]1-[#6@:25](\[#6:26])-[#6:24]=[#6:22](-[#6:23])-[#6:21]2-[#6:9](-[#6:10]=[#6:11]-[#6:12]3-[#6:20]-2-[#6@@:18](/[#8:19])-[#6@@:16](/[#6:17])-[#6@@:14](/[#8:15])-[#6:13]-3)-[#6:8]-[#6@:7](\[#8])-[#6:5](=[#8:6])-[#8:4]-1
  evidence: Knock-out studies; doi:10.1021/acschembio.9b01034

References: doi:10.1021/acschembio.9b01034

The enzyme is Ngnp1, Cytochrome P450 (MITE MITE0000112; uniprot UPI0010052BAD, genpept AXG22409.1).